Curated chemical-gene interactions, Comparative Toxicogenomics Database
Organism: Cricetulus griseus

Interactions in context:
- [CBR3 protein results in increased oxidation of Dinoprost] which results in increased chemical synthesis of the compound (PMID 18983989)
- CBR3 protein results in increased reduction of the compound (PMID 18983989)
- [CBR3 protein results in increased reduction of the compound] which results in increased chemical synthesis of Dinoprost (PMID 18983989)
- [CHCR1 protein results in increased oxidation of Dinoprost] which results in increased chemical synthesis of the compound (PMID 18983989)
- CHCR1 protein results in increased reduction of the compound (PMID 18983989)
- [CHCR1 protein results in increased reduction of the compound] which results in increased chemical synthesis of Dinoprost (PMID 18983989)
- [CHCR2 protein results in increased oxidation of Dinoprost] which results in increased chemical synthesis of the compound (PMID 18983989)
- CHCR2 protein results in increased reduction of the compound (PMID 18983989)
- [CHCR2 protein results in increased reduction of the compound] which results in increased chemical synthesis of Dinoprost (PMID 18983989)

Effects on cell and tissue processes:
- adenosine-3',5'-cyclic phosphorothioate inhibits the reaction [the compound inhibits the reaction [IGF1 results in increased cell chemotaxis]], in CHO Cells (PMID 15377280)
- the compound inhibits the reaction [IGF1 results in increased cell chemotaxis], in CHO Cells (PMID 15377280)
- [the compound inhibits the reaction [IGF1 results in increased cell chemotaxis]] which results in increased abundance of Cyclic AMP, in CHO Cells (PMID 15377280)

Compound: Dinoprostone (MeSH D015232)
